Schematic diagram illustrating the beneficial effects of IL-7 during porcine early embryonic development
Interleukin-7 promotes porcine early embryogenesis in vitro and inner cell mass development through PI3K/AKT pathway after parthenogenetic activation. Dongjin Oh, et al. Sci Rep. 2025;15(NA). PMC12015589, F7

Schematic diagram illustrating the beneficial effects of IL-7 during porcine early embryonic development. IL-7 supplementation during IVC increases embryonic development and blastocyst survival through the PI3K/AKT pathway in porcine parthenote embryos. Moreover, IL-7 enhances mitochondrial function via a PI3K/AKT-independent pathway. Notably, IL-7-mediated activation of the PI3K/AKT signaling pathway enhances ICM development in porcine blastocysts by regulating ICM-specific gene expression

Automatic matches of the figure's words to Homo sapiens gene names (unchecked): BCL2L1, BAX, SOX2, NANOG
